TPD1
Organism: Arabidopsis thaliana
Protein name: Protein TAPETUM DETERMINANT 1

Receptors in cell-cell communication lists:
- EMS1 (Leucine-rich repeat receptor protein kinase EMS1): listed by PlantPhoneDB; from literature